Kinetic measurements of one enzymatic reaction
Glycine max: cycloartenol 24-C-methyltransferase (EC 2.1.1.142), Q43445. Source: Cyclobranol: a substrate for C25-methyl sterol side chains and potent mechanism-based inactivator of plant sterol methyltransferase (PMID 18590960).
  forward direction; rate law Michaelis-Menten; recombinant; pH 7.5, 35 °C; concentration(unknown compound) 8e-07 M, kcat 0.0001 s^-1, concentration(Cyclobranol) 5e-06 to 0.0002 M, concentration(S-Adenosyl-L-methionine) 5e-05 M, Km(Cyclobranol) 3.7e-05 M

Reaction: S-Adenosyl-L-methionine + Cyclobranol <-> S-Adenosyl-L-homocysteine + 24-Methylene-25-methylcycloartanol (SABIO-RK)